Reaction: Episterol ester (yeast specific) (MNXM147102) [side 1] = Episterol ester (yeast specific) (MNXM147102) [side 2]
Mass and charge balanced. Transport between compartments.
Compounds:
- Episterol ester (yeast specific) (MNXM147102; biggM:epistest_SC)

The same reaction in each source database:
- BiGG: Episterol ester  yeast specific C1695H2995O101 [model boundary] = Episterol ester  yeast specific C1695H2995O101 [extracellular]

Names: Episterol ester yeast specific exchange

Source identifiers: BiGG EX_epistest_SC_e
MetaNetX MNXR142956
